Biotin biosynthesis in Mycobacterium bovis (strain ATCC BAA-935 / AF2122/97)

Class: Cofactor biosynthesis

Member: 8-amino-7-oxononanoate synthase, gene BQ2027_MB1596, UniProt P0A4X5, EC 2.3.1.47
  6-carboxyhexanoyl-[ACP] + L-alanine + H(+) = (8S)-8-amino-7-oxononanoate + holo-[ACP] + CO2 [RHEA:42288]
  Cofactors: pyridoxal 5'-phosphate

Sub-pathway: 7,8-diaminononanoate from 8-amino-7-oxononanoate (SAM route)
Step 1 of 1: Adenosylmethionine-8-amino-7-oxononanoate aminotransferase, gene bioA (BQ2027_MB1595), UniProt P0A4X7, EC 2.6.1.62
  (8S)-8-amino-7-oxononanoate + S-adenosyl-L-methionine = S-adenosyl-4-methylsulfanyl-2-oxobutanoate + (7R,8S)-7,8-diammoniononanoate [RHEA:16861]
  Cofactors: pyridoxal 5'-phosphate
  Location: Cytoplasm
  Evidence for the pathway: by sequence model

Sub-pathway: biotin from 7,8-diaminononanoate
Step 1 of 2: ATP-dependent dethiobiotin synthetase BioD, gene bioD (BQ2027_MB1597), UniProt O52587, EC 6.3.3.3
  (7R,8S)-7,8-diammoniononanoate + CO2 + ATP = (4R,5S)-dethiobiotin + ADP + phosphate + 3 H(+) [RHEA:15805]
  Cofactors: Mg(2+)
  Location: Cytoplasm
  Evidence for the pathway: by sequence model
Step 2 of 2: Biotin synthase, gene bioB (BQ2027_MB1615), UniProt P0A507, EC 2.8.1.6
  (4R,5S)-dethiobiotin + (sulfur carrier)-SH + 2 reduced [2Fe-2S]-[ferredoxin] + 2 S-adenosyl-L-methionine = (sulfur carrier)-H + biotin + 2 5'-deoxyadenosine + 2 L-methionine + 2 oxidized [2Fe-2S]-[ferredoxin] [RHEA:22060]
  Cofactors: [4Fe-4S] cluster, [2Fe-2S] cluster
  Function: Catalyzes the conversion of dethiobiotin (DTB) to biotin by the insertion of a sulfur atom into dethiobiotin via a radical-based mechanism.
  Evidence for the pathway: by sequence model
